# Aqp4-Dag1-Dmd-Snta1 complex

Organism: Rattus norvegicus
Source: CORUM
Cell line: cerebellum homogenate
Purification: coimmunoprecipitation
Reference: PMID 11717465

The authors show that expression and subcellular localization of AQP4 depend on association with the dystrophin complex through a tSSV-PDZ-mediated interaction with alpha -syntrophin. Dystrophin has been described as the astrocyte isoform of dystrophin, Dp71.

Subunits (4):
- Aqp4 (aquaporin 4): Aquaporin-4
- Dag1 (dystroglycan 1): Dystroglycan 1
- Dmd (dystrophin): Dystrophin
- Snta1 (syntrophin, alpha 1): Snta1 protein

Functions: channel activity; plasma membrane
